DVU0539/DVU0946 regulon
Desulfomicrobium baculatum DSM 4028, RegPrecise 3

Regulator family: Fis
Regulator locus tag: Dbac_2653
Regulog: DVU0539/DVU0946 - Desulfovibrionales
Regulator type: Transcription factor
Size: 4 genes in 1 operons
Method: comparative genomics reconstruction; positions are relative to the first gene's start codon

Regulated operons:
Operon DVU0943-DVU0944-DVU0540-DVU0539
  Sites: TGCAAACTCGTGTTTGCA at -182 (score 5.7); TGTAAACGCGACATTGCA at -163 (score 4.1)
  DVU0943 (Dbac_2656): Uncharacterized membrane protein family UPF0324
  DVU0944 (Dbac_2655): hypothetical protein
  DVU0540 (Dbac_2654): integral membrane sensor signal transduction histidine kinase
  DVU0539 (Dbac_2653): two component, sigma54 specific, transcriptional regulator, Fis family
